CTP biosynthesis via de novo pathway in Phocaeicola vulgatus (strain ATCC 8482 / DSM 1447 / JCM 5826 / CCUG 4940 / NBRC 14291 / NCTC 11154) (Bacteroides vulgatus)

Class: Pyrimidine metabolism

Sub-pathway: UDP from UMP (UMPK route)
Step 1 of 1: Uridylate kinase, gene pyrH (BVU_1873), UniProt A6L1I4, EC 2.7.4.22
  UMP + ATP = UDP + ADP [RHEA:24400]
  Regulation: Inhibited by UTP.
  Location: Cytoplasm
  Function: Catalyzes the reversible phosphorylation of UMP to UDP.
  Evidence for the pathway: by sequence model
